L-cystine(out) + L-leucine(in) = L-cystine(in) + L-leucine(out)
Rhea reaction RHEA:75043

Left side:
- L-cystine [L-cystine zwitterion] (outside): CHEBI:35491; formula C6H12N2O4S2, charge 0; SMILES [NH3+][C@@H](CSSC[C@H]([NH3+])C(=O)[O-])C(=O)[O-]
- L-leucine [L-leucine zwitterion] (inside): CHEBI:57427; formula C6H13NO2, charge 0; SMILES CC(C)C[C@H]([NH3+])C(=O)[O-]
Right side:
- L-cystine [L-cystine zwitterion] (inside): CHEBI:35491; formula C6H12N2O4S2, charge 0; SMILES [NH3+][C@@H](CSSC[C@H]([NH3+])C(=O)[O-])C(=O)[O-]
- L-leucine [L-leucine zwitterion] (outside): CHEBI:57427; formula C6H13NO2, charge 0; SMILES CC(C)C[C@H]([NH3+])C(=O)[O-]
Reaction SMILES (left to right): [NH3+][C@@H](CSSC[C@H]([NH3+])C(=O)[O-])C(=O)[O-].CC(C)C[C@H]([NH3+])C(=O)[O-]>>[NH3+][C@@H](CSSC[C@H]([NH3+])C(=O)[O-])C(=O)[O-].CC(C)C[C@H]([NH3+])C(=O)[O-]
Status: approved, transport across a membrane, chemically balanced.
Cross-references: Reactome R-HSA-379432.3

Literature: PMID:32494597
